Class: G protein-coupled receptor

Ligands:
Endogenous: CXCL6 [CXCL6] (agonist, full agonist; pKi 7.0; human; PMID 9692902)
Endogenous: CXCL8 [CXCL8] (agonist, full agonist; pKi 8.8-9.5; human; PMID 1379593, 10188995, 15946947, 8940121, 15282370)
Endogenous: cytokine domain of tyrosyl tRNA synthetase [YARS1] (agonist; human)
CXCL8 [CXCL8] (agonist; pKd 8.1; human; PMID 22262769)
[125I]CXCL8 (human) (agonist, full agonist; pKd 8.9-9.6; human; PMID 10188995, 12626541)
[125I]mini-TyrRS (agonist, full agonist; pKd 7.7; human; PMID 10102815)
mini-TyrRS (agonist, full agonist; pKi 8.1; human; PMID 10102815)
vCXCL1 (agonist; pIC50 7.4; human; PMID 20044480)
AZD5069 (antagonist; pIC50 6.9; human; PMID 25736418)
navarixin (antagonist; pIC50 8.4; human; PMID 24218476, 17181143)

Target: CXCR1
Family: Chemokine receptors
Genes: human CXCR1; mouse Cxcr1; rat Cxcr1